CCNQP1 (Homo sapiens): relations recorded in Comparative Toxicogenomics Database

CCNQP1 is affected by benzo[a]pyrene [PMID 27901495]; valproic acid [PMID 29154799].